SNCG (synuclein, gamma (breast cancer-specific protein 1))
Signalling relations curated in SPIKE. Organism: Homo sapiens.

Interacts with: DDX5 (Y2H) [PMID 17145710, 17353931]; MSN (Y2H) [PMID 17145710]; SNRPN (Y2H) [PMID 17145710, 17353931]; SNURF (IP) [PMID 17353931]; DYNLL1 (Y2H) [PMID 17145710, 17353931]; EXT2 (Y2H) [PMID 17145710, 17353931]; TIMP2 (Y2H) [PMID 17145710, 17353931]; BUB1B (IP) [PMID 16189514]; FABP4 (Y2H) [PMID 17145710, 17353931]; HNF4A (Y2H) [PMID 17145710, 17353931]; FUBP1 (Y2H) [PMID 17145710, 17353931]; DLC1 (IP) [PMID 17353931]; MCM3 (Y2H) [PMID 17145710, 17353931]